A compound

Reactions:
[Protein]-L-threonine + [Protein]-L-cysteine <=> this compound + H2O (R13368, EC 3.13.2.4)
[Protein]-(Z)-2-aminobutenoate + [Protein]-L-cysteine <=> this compound (R13370, EC 3.13.2.4)

Name of this compound: [Protein] with 3-methyllanthionine crosslink
KEGG compound C22955
